Level of organisation: Molecular
Component: process intracellular estrogen receptor signaling pathway (GO:0030520), object estrogen receptor alpha complex (PR:000027727), action increased
Component: process estrogen receptor activity (GO:0030284), object estrogen receptor alpha complex (PR:000027727), action increased
Upstream events: Estradiol availability, increased
Downstream events: Increased Kisspeptin levels in anteroventral periventricular nucleus (AVPV); Decreased, Gonadotropins; Impaired, Reproduction; Epigenetic modification process; Decreased, release of kisspeptin from anteroventral periventricular nucleus (AVPV) neurons; Increased, differentiation to ovaries
Taxa (evidence): mammals, Vertebrates
Life stages: Adult, Adult, reproductively mature, Old Age, Juvenile
Sex: Female, Male

Name: Activation, estrogen receptor alpha
Key event 1065, AOP-Wiki

Part of:
- Estrogen Receptor Alpha Agonism leads to Impaired Reproduction (AOP 445, as molecular initiating event)
- Activation of uterine estrogen receptor-alfa leading to endometrial adenocarcinoma, via epigenetic modulation (AOP 503, as molecular initiating event)
- SULT1E1 inhibition leading to uterine adenocarcinoma via increased estrogen availability at target organ level (AOP 504, as adverse outcome)
- Aromatase induction leading to estrogen receptor alpha activation via increased estradiol (AOP 561, as adverse outcome)
- 17β-Hydroxysteroid dehydrogenase 2, inhibition leading to activation, estrogen receptor alpha (AOP 565, as key event)
- Activation, estrogen receptor alpha leads to prolonged estrus cycle via decreased kisspeptin release (AOP 609, as molecular initiating event)
- Activation, estrogen receptor alpha leads to persistent vaginal cornification via increased kisspeptin release (AOP 623, as molecular initiating event)
- Activation, estrogen receptor alpha leads to increased uterine weight via earlier proliferation of cells of the uterine lining (AOP 637, as molecular initiating event)
- Activation, estrogen receptor alpha leads to precocious puberty via increased kisspeptin release (AOP 639, as molecular initiating event)
- Activation, estrogen receptor alpha leads to decreased fertility via prolonged estrus cycle (AOP 640, as molecular initiating event)
- Activation, estrogen receptor alpha leads to increased, phenotypic female-biased sex ratio via increased, differentiation to ovaries (AOP 641, as molecular initiating event)

How it works:
Some sections of the KE description were derived and adapted from the External Scientific Report (Viviani et al., 2023).
Biological state
Estrogen Receptor Alpha (ERα) is a receptor covalently bound by estrogens, which following the dimerization can translocate to the nucleus (Björnström and Sjöberg, 2005), where it can bind to estrogen responsive elements and recruit co-activators or co-repressors, which can attract co-regulatory proteins, like histone acetyltransferase, ubiquitin ligases, and protein remodelers (Thomas and Gustafsson, 2011) (Fig.1). A non-genomic signalling of Erα is described (Fig. 7), not requiring the dimerization for the induction of kinases and calcium flux (Levin, 2002; Vasudevan and Pfaff, 2008). The non-genomic action of ERα is able to regulate more genes (Gu et al., 2014). Both signalling pathways are important for the human organism (Pedram et al., 2014; Pedram et al., 2016).
Figure 7. Genomic and non-genomic signalling pathways of ERα
The ER structure is composed by different domains (A-F) which are responsible for the binding to the ligands, the dimerization, the binding to the DNA and for the activation of transcription (Nilsson et al., 2001) (Fig. 8). The A/B domain, or activation function 1 (AF1) is responsible for transactivation and protein-protein interaction, and it acts independently of ligand binding. Then, there is the C-domain, which is responsible for DNA binding and receptor dimerization. The D-domain instead is the phosphorylation site or ER and has nuclear localization sequences. The E-domain, or activation function 2 (AF2) is the ligand binding domain and the site for the binding with co-activators and co-repressors (Ellmann et al., 2009). Lastly, the F-domain that prevents improper ligand activation and dimerization (Yang et al., 2008).
Therefore, ligand binding, dimerization and DNA binding processes are the first steps to inducing the transcription of target genes. But the ER activity largely depends also on the presence and recruitment of different co-activators and co-repressors. Once ER is bound to estrogen responsive elements, it can recruit different proteins that can favour or obstruct the action of the receptor (Thomas and Gustafsson, 2011). The main co-activators are the steroid receptor co-activators (SRC-1 and SRC-3), which are able to recruit co-regulatory proteins (Heldring et al., 2007). The main transcription factors that can be regulated by ER are activating protein 1 (AP1), specificity protein 1 (SP1), cAMP response element-binding protein (CREB), nuclear factor-κB (NF-κB) and p53 (Biswas et al., 2005; Björnström and Sjöberg, 2005; Fox et al., 2009).
Instead in absence of ligands, ER can be activated by the phosphorylation from protein kinases which are stimulated by hyperactive growth factor receptors (Britton et al., 2006). ER is also able to rapidly activate other pathways, namely MAPK, PI3K, EGFR, and SRC (Kousteni et al., 2001; Song et al., 2002; Razandi et al., 2004; Shupnik, 2004).
Biological compartment
ERα is mainly expressed in uterus, prostate (stroma), ovary (theca cells), testes (Leydig cells), epididymis, bone, breast, various regions of the brain, liver, and white adipose tissue (Dahlaman-Wright et al., 2006).
At the subcellular compartments, estrogen receptors (ERs), are localized in cytoplasm where they exist as monomers bound to heat shock proteins (HSPs). Estrogen binding alters receptor conformation and triggers release from the HSPs, thereby allowing receptor dimerization and translocation in the nucleus where these dimers bind to specific DNA sequences and recruit numerous co-factors to regulate gene transcription. Unliganded ER are also characterized as monomers in the nucleus and at the plasma membrane (Gourdy et al., 2018)
General role in biology
The main function of ERα is to mediate the action of estrogens, known to be involved in physiological pathological conditions (endometrial proliferation in menstrual cycle and endometrial carcinoma in postmenopausal women). This receptor is also involved in apoptotic and proliferative functions involving the MAPK/ERK pathway, mainly in breast cancer cells (Zheng et al., 2007; Lin et al., 2010; Zhang et al., 2012; Li et al., 2013). Another player involved in the increased proliferation induced by ERα is c-myc (Dubik and Shiu, 1992). The increased proliferation induced by ER has been linked to tumours (Thomas and Gustafsson, 2011). The interaction between estrogen and ERα and the increased proliferation has been proved in breast and uterine tissues (Ellmann et al., 2009).

How it is measured or detected:
Note: considering the AOPs under development the stressors interacting with the estrogen metabolism should be tested negative in all the in vitro assays reported below. Additional proof of concept supporting the chain of the events herein described is given by a negative result in the in vitro assays but positive outcome in the Uterotrophic Bioassays. Uterotrophic Bioassay is indeed indicative of a single endocrine mechanism i.e., estrogenicity that could be related to mechanism other than direct binding to ER alpha or ER beta receptor.
In the regulatory area methods are available to measure ER receptor activity. OECD in the “Revised Guidance document 150” give insightful information, including limits on their use, on validated and/or widely accepted assays with estrogenic active substance specific endpoints.
OECD in vitro assays
- OECD TG 493 (July 2015): Performance-Based Test Guideline for Human Recombinant Estrogen Receptor (HRER) In Vitro Assays to Detect Chemicals with ER Binding Affinity
- OECD TG 455 (June 2021): Performance-Based Test Guideline (PGBT) For Stably Transfected Transactivation In Vitro Assays to Detect Estrogen Receptor Agonists and Antagonists. It comprises several mechanistically and functionally similar test methods for the identification of estrogen receptor (i.e., ERα, and/or ERβ). The fully validated reference test methods that provide the basis for this PBTG are: 1) The Stably Transfected TA (STTA) assay using the (h) ERα-HeLa-9903 cell line; and 2) The VM7Luc ER TA assay (3) using the VM7Luc4E2 cell line1 which predominately expresses hERα with some contribution from hERβ.
- OECD TG 457 (October 2012): BG1luc estrogen receptor transactivation test method for identifying estrogen receptor agonists and antagonists.
OECD in vitro screens assays (non-mammalian)
- OECD TG 250 (June 2021): EASZY assay - Detection of Endocrine Active Substances, acting through estrogen receptors, using transgenic tg (CYP19A1b:GFP) Zebrafish embryo
- OECD TG 230 (September 2009): 21-Day Fish Assay a Short-Term Screening for Oestrogenic and Androgenic Activity, and Aromatase Inhibition
OECD in vivo mammalian screens and test
- OECD TG 440 (October 2007): Uterotrophic bioassay in rodents
Others non-OECD tests
- US EPA (2009) Estrogen Receptor Binding Assay Using Rat Uterine Cytosol: This assay identifies chemicals that have the potential to interact with the estrogen receptor (ER) in vitro. Principle of this particular assay is based on the competitive protein-binding methods. A radiolabelled ligand and an unlabelled ligand are presented together to a specific receptor. The radioactivity measurement provides the quantitative estimation of the bound and unbound fraction of the ligand with the receptor. All cytosolic estrogen receptor subtypes that are expressed in the specific tissue, including ERα and ERβ are used for the determination of estrogen receptor binding. This assay is simple and rapid to perform when optimal conditions for binding are determined. Assay determines if a ligand/chemical can interact and displace the endogenous hormone 17β-oestradiol (Freyberger et al., 2010, from KE ID 1046, AOP Wiki)
- Yeast estrogen screen (YES) (ISO 19040-1 and 19040-2)
- T47D-Kbluc assay (Wilson et al., 2004);
- ToxCast Estrogen Receptor Agonist Pathway Model: The ToxCast estrogen receptor (ER) pathway model is a mathematical model that combines the results from 18 high-throughput screening (HTS) assays from the ToxCast and Tox21 research programs. The HTS assays measure ER binding, dimerization, chromatin binding, transcriptional activation and ER-dependent cell proliferation. The model uses activity patterns across the in vitro assays to predict whether a chemical is an ER agonist or antagonist or is otherwise influencing the assays through a manner dependent on the physics and chemistry of the technology platform (“assay interference”). The output of the model provides an area under the curve (AUC) value for the potential of a chemical to cause ER agonism, normalized with respect to the positive control chemical, oestradiol.
- QSAR models for ER interaction are available at the website of Danish (https://qsar.food.dtu.dk/) and US (https://www.epa.gov/tsca-screening-tools/epi-suitetm-estimation-program-interface) EPA and OECD (https://www.oecd.org/chemicalsafety/risk-assessment/oecdquantitativestructure-activityrelationshipsprojectqsars.htm).

Taxonomic applicability:
Endocrine systems with respect to hormone structure, receptors, synthesis pathways, hormonal axes and degradation pathways are well conserved across vertebrate taxa especially in the case of estrogen, androgen and thyroid hormones and steroidogenesis (OECD TG 150)
Taxonomic applicability: mammals and vertebrates due to evolutionarily conserved hormone pathways.
Life stage Applicability: This KE is applicable to juvenile; adulthood; reproductive and post reproductive (menopausal, aging) phases
Sex Applicability: This KE is applicable to females and males.

References:
Björnström L and Sjöberg M, 2005. Mechanisms of estrogen receptor signaling: convergence of genomic and nongenomic actions on target genes. Molecular endocrinology, 19 4:833-842
Gu Y, Chen T, López E, Wu W, Wang X, Cao J and Teng L, 2014. The therapeutic target of estrogen receptor-alpha36 in estrogen-dependent tumors. J Transl Med, 12:16. doi: 10.1186/1479-5876-12-16
Levin ER, 2002. Cellular functions of plasma membrane estrogen receptors. Steroids, 67:471-475. doi: 10.1016/s0039-128x(01)00179-9
Lin SL, Yan LY, Zhang XT, Yuan J, Li M, Qiao J, Wang ZY and Sun QY, 2010. ER-alpha36, a variant of ER-alpha, promotes tamoxifen agonist action in endometrial cancer cells via the MAPK/ERK and PI3K/Akt pathways. PLoS One, 5:e9013. doi: 10.1371/journal.pone.0009013
Pedram A, Razandi M, Blumberg B and Levin ER, 2016. Membrane and nuclear estrogen receptor α collaborate to suppress adipogenesis but not triglyceride content. Faseb j, 30:230-240. doi: 10.1096/fj.15-274878
Pedram A, Razandi M, Lewis M, Hammes S and Levin ER, 2014. Membrane-localized estrogen receptor α is required for normal organ development and function. Dev Cell, 29:482-490. doi: 10.1016/j.devcel.2014.04.016
Razandi M, Pedram A, Merchenthaler I, Greene GL and Levin ER, 2004. Plasma membrane estrogen receptors exist and functions as dimers. Mol Endocrinol, 18:2854-2865. doi: 10.1210/me.2004-0115
Thomas C and Gustafsson J-Å, 2011. The different roles of ER subtypes in cancer biology and therapy. Nature Reviews Cancer, 11:597-608. doi: 10.1038/nrc3093
Vasudevan N and Pfaff DW, 2008. Non-genomic actions of estrogens and their interaction with genomic actions in the brain. Front Neuroendocrinol, 29:238-257. doi: 10.1016/j.yfrne.2007.08.003
Viviani B, Bernardini E, Galbiati V, Maddalon A, Melzi A, Midali M, Serafini M, Corsini E, Melcangi RC, Scanziani E, 2023. Development of Adverse Outcome Pathways relevant for the identification of substances having endocrine disruptors properties. EFSA supporting publication 2023:EN-7748 47 pp. doi:10.2903/sp.efsa.2023.EN-7748.
NOTE: Italics indicate edits from John Frisch October 2025. A full list of updates can be found in the Change Log on the View History page.